cish (ZFIN:ZDB-GENE-050907-1)
Organism: Danio rerio
Type: Gene Ontology causal activity model

Annotated activities:
- cisha acts causally upstream of or within negative regulation of lymphocyte differentiation [mutant phenotype: PMID 24835394]
- cisha acts causally upstream of or within negative regulation of erythrocyte differentiation [mutant phenotype: PMID 24835394]
- cisha acts causally upstream of or within negative regulation of hemopoiesis [mutant phenotype: PMID 24835394]
- cisha acts causally upstream of or within negative regulation of receptor signaling pathway via JAK-STAT [mutant phenotype: PMID 24835394]
- cisha acts causally upstream of or within negative regulation of myeloid cell differentiation [mutant phenotype: PMID 24835394]